Pathway figure: We found that the EMT process is significantly activated in MVI⁺ tumors and exhibits spatial gradient dependence
Paper: TRIM29 promotes pancreatic cancer MVI via IκBα K48-ubiquitination and NF-κB activation in CXCL5⁺ epithelial cells. Long Liu, et al. Mol Cancer. 2026;25(NA). PMC13214137, F0
Possible Homo sapiens genes, matched automatically to the figure's text: TRIM29, CXCL5, ZBTB7B

Caption: We found that the EMT process is significantly activated in MVI⁺ tumors and exhibits spatial gradient dependence. Mechanistically, increased ZBTB7B in MVI⁺ samples promotes TRIM29 transcription. TRIM29 directly binds IκBα via its BB2 domain, catalyzing its K48-linked ubiquitination and subsequent proteasomal degradation. This process releases inhibition of the NF-κB signaling pathway, leading to pathway activation and EMT induction, ultimately enhancing the invasive and metastatic capabilities of pancreatic cancer cells
